Reaction: 1-octadec-9-enoyl-sn-glycerol 3-phosphate (MNXM145555) + TG(16:0/18:1(11Z)/16:0) (MNXM146314) = 1,2-Diacyl-sn-glycerol (1-hexadecanoyl,2-(11Z)-octadecenoyl, 16:0/18:1(11Z)) (MNXM145578) + 1-(9Z)-octadecenoyl,2-hexadecanoyl-sn-glycerol 3-phosphate (MNXM145698)
Not balanced or not checked.
Compounds:
- 1-octadec-9-enoyl-sn-glycerol 3-phosphate (MNXM145555; biggM:1odec9eg3p)
- TG(16:0/18:1(11Z)/16:0) (MNXM146314; chebi:171582), C53H100O6, charge 0, SMILES CCCCCC/C=C\CCCCCCCCCC(=O)OC(COC(=O)CCCCCCCCCCCCCCC)COC(=O)CCCCCCCCCCCCCCC
- 1,2-Diacyl-sn-glycerol (1-hexadecanoyl,2-(11Z)-octadecenoyl, 16:0/18:1(11Z)) (MNXM145578; biggM:12dgr16018111Z)
- 1-(9Z)-octadecenoyl,2-hexadecanoyl-sn-glycerol 3-phosphate (MNXM145698; biggM:pa1819Z160)

The same reaction in each source database:
- BiGG: 1-octadec-9-enoyl-sn-glycerol 3-phosphate + Triacylglycerol (16:0/18:1(11Z)/16:0) = 1,2-Diacyl-sn-glycerol (1-hexadecanoyl,2-(11Z)-octadecenoyl, 16:0/18:1(11Z)) + 1-(9Z)-octadecenoyl,2-hexadecanoyl-sn-glycerol 3-phosphate
- ModelSEED: 1,2-Diacyl-sn-glycerol (1-hexadecanoyl,2-(11Z)-octadecenoyl, 16:0/18:1(11Z)) + 1-(9Z)-octadecenoyl,2-hexadecanoyl-sn-glycerol 3-phosphate = 1-octadec-9-enoyl-sn-glycerol 3-phosphate + Triacylglycerol (16:0/18:1(11Z)/16:0)

Names: Phospholipid: diacylglycerol acyltransferase (16:0); phospholipid: diacylglycerol acyltransferase (16:0); R_PLDAGAT16018111Z1602

Source identifiers: BiGG PLDAGAT16018111Z1602, ModelSEED rxn35022
MetaNetX MNXR102902
